Organism: Homo sapiens
Source: GPCRdb, functional category of intercellular communication
Parent category: receptor

Members (4):
- HRH1, HRH2, HRH3, HRH4

Category: class a rhodopsin aminergic histamine